Regulated entity: P4HB
Type: protein
Organism: Homo sapiens
Identifier: P07237
Protein name: Protein disulfide-isomerase

Curated causal relations that act on it:
FAM20C (Extracellular serine/threonine protein kinase FAM20C) up-regulates the activity of P4HB by phosphorylation at Ser357 (KIKPHLMsQELPEDW).
  Evidence (PMID 32149426): The secretory pathway kinase Fam20C phosphorylates Ser357 of PDI and responds rapidly to various ER stressors. Phosphorylation of Ser357 induces an open conformation of PDI and turns it from a "foldase" into a "holdase", which is critical for preventing protein misfolding in the ER. Phosphorylated PDI also binds to the lumenal domain of IRE1α, a major UPR signal transducer, and attenuates excessive IRE1α activity.